sporulation-specific protein 12
KEGG ortholog K12576
Symbol: SPO12

Pathways
Cell cycle - yeast (map04111)
Meiosis - yeast (map04113)

Genes in model organisms
Saccharomyces cerevisiae (budding yeast): SPO12

References
Amon A. A decade of Cdc14--a personal perspective. Delivered on 9 July 2007 at the 32nd FEBS Congress in Vienna, Austria. FEBS J 275:5774-84 (2008) doi:10.1111/j.1742-4658.2008.06693.x
Stegmeier F et al. Separase, polo kinase, the kinetochore protein Slk19, and Spo12 function in a network that controls Cdc14 localization during early anaphase. Cell 108:207-20 (2002) doi:10.1016/S0092-8674(02)00618-9
